EC 6.1.1.24: glutamate-tRNAGln ligase (BRENDA)
Reaction: ATP + L-glutamate + tRNAGlx = AMP + diphosphate + glutamyl-tRNAGlx
Class: Ligases > Forming carbon-oxygen bonds > Ligases forming aminoacyl-tRNA and related compounds
Synonyms: Glu-Q-RS, GluRS, GluRS1, GluRS2, GluRSND, glutamyl-queuosine tRNAAsp synthetase, Glutamyl-tRNA synthetase, GlxRS, ND-GluRS, non-discriminating GluRS, non-discriminating glutamyl-tRNA synthetase, nondiscriminating GluRS, nondiscriminating glutamyl-tRNA synthetase, TM1875
KEGG pathways: Aminoacyl-tRNA biosynthesis; Biosynthesis of secondary metabolites; Microbial metabolism in diverse environments; Porphyrin metabolism
MetaCyc pathways: glutaminyl-tRNAgln biosynthesis via transamidation; tRNA charging
BRENDA pathways: glutamate and glutamine metabolism

Schön, A.; Söll, D. tRNA specificity of a mischarging aminoacyl-tRNA synthetase: glutamyl-tRNA synthetase from barley chloroplasts (1988), FEBS Lett., 228, 241-244.
Organisms: Hordeum vulgare
Substrates and products: ATP + L-glutamate + tRNAGln -> AMP + diphosphate + Glu-tRNAGln (the enzyme efficiently charges E. coli tRNAGlu and both tRNAGlu and tRNAGln from chloroplasts, no activity with the two E. coli tRNAGln species); ATP + L-glutamate + tRNAGlu -> AMP + diphosphate + Glu-tRNAGlu (the enzyme efficiently charges E. coli tRNAGlu and both tRNAGlu and tRNAGln from chloroplasts, no activity with the two E. coli tRNAGln species)
Localisation: chloroplast

Kim, S.I.; Soll, D. Major identity element of glutamine tRNAs from Bacillus subtilis and Escherichia coli in the reaction with B. subtilis glutamyl-tRNA synthetase (1998), Mol. Cells, 8, 459-465.
Organisms: Bacillus subtilis
Substrates and products: ATP + L-glutamate + tRNAGln -> AMP + diphosphate + Glu-tRNAGln; ATP + L-glutamate + tRNAGlu -> AMP + diphosphate + Glu-tRNAGlu (major recognition element for the enzyme is U at the 34th position of both tRNA1Gln from Bacillus subtilis and tRNA1Gln from E. coli as a modified form)

Vothknecht, U.C.; Doernemann, D. Charging of both, plastidial tRNAgln and tRNAglu with glutamate and subsequent amidation of the misacylated tRNAgln by a glutamyl-tRNA amidotransferase in the unicellular green alga Scenedesmus obliquus, mutant C-2A' (1995), Z. Naturforsch. C, 50, 789-795.
Organisms: Tetradesmus obliquus
Protein: mutant C-2A
Natural substrates and products: ATP + L-glutamate + tRNAGlx -> AMP + diphosphate + Glu-tRNAGlx (the enzyme is capable of mischarging plastidal tRNAGln from barley with glutamate as well as regularly charges the plastidal tRNAGlu from Scenedesmus. The mischarged glutamyl-tRNAGln is subsequently amidated by glutamyl-tRNA amidotransferase to form the glutaminyl-tRNAGln required for plastidal protein biosynthesis)
Substrates and products: ATP + L-glutamate + tRNAGln -> AMP + diphosphate + Glu-tRNAGln (the enzyme is capable of mischarging plastidal tRNAGln from barley with glutamate as well as regularly charges the plastidal tRNAGlu from Scenedesmus. The mischarged glutamyl-tRNAGln is subsequently amidated by glutamyl-tRNA amidotransferase to form the glutaminyl-tRNAGln required for plastidal protein biosynthesis); ATP + L-glutamate + tRNAGlu -> AMP + diphosphate + Glu-tRNAGlu (the enzyme is capable of mischarging plastidal tRNAGln from barley with glutamate as well as regularly charges the plastidal tRNAGlu from Scenedesmus. The mischarged glutamyl-tRNAGln is subsequently amidated by glutamyl-tRNA amidotransferase to form the glutaminyl-tRNAGln required for plastidal protein biosynthesis)
Localisation: plastid

Freist, W.; Gauss, D.H.; Soell, D.; Lapointe, J. Glutamyl-tRNA synthetase (1997), Biol. Chem., 378, 1313-1329.
Organisms: Bacillus subtilis, Geobacillus stearothermophilus, Sinorhizobium meliloti
Natural substrates and products: ATP + L-glutamate + tRNAGlx -> AMP + diphosphate + Glu-tRNAGlx [Bacillus subtilis]; ATP + L-glutamate + tRNAGlx -> AMP + diphosphate + Glu-tRNAGlx (the enzyme aminoacylates both tRNAGlu and tRNAGln because Rhizobium meliloti contains no glutaminyl-tRNAGln ligase) [Sinorhizobium meliloti]
Substrates and products: ATP + L-glutamate + tRNAGln -> AMP + diphosphate + Glu-tRNAGln [Sinorhizobium meliloti, Bacillus subtilis, Geobacillus stearothermophilus]; ATP + L-glutamate + tRNAGlu -> AMP + diphosphate + Glu-tRNAGlu [Sinorhizobium meliloti, Bacillus subtilis, Geobacillus stearothermophilus]
Subunits: x * 54166, calculation from nucleotide sequence [Sinorhizobium meliloti]
Molecular weight: 54166 Da (x * 54166, calculation from nucleotide sequence) [Sinorhizobium meliloti]

Lapointe, J.; Duplain, L.; Proulx, M. A single glutamyl-tRNA synthetase aminoacylates tRNAGlu and tRNAGln in Bacillus subtilis and efficiently misacylates Escherichia coli tRNA1Gln in vitro (1986), J. Bacteriol., 165, 88-93.
Organisms: Bacillus subtilis
Natural substrates and products: ATP + L-glutamate + tRNAGlx -> AMP + diphosphate + Glu-tRNAGlx (the enzyme is responsible for the in vivo aminoacylation of both tRNAGlu and tRNAGln in Bacillus subtilis)
Substrates and products: ATP + L-glutamate + tRNAGln -> AMP + diphosphate + Glu-tRNAGln (the enzyme aminoacylates tRNAGLU and tRNASGln in Bacillus subtilis and efficiently misacylates Escherichia coli tRNA1Gln in vitro); ATP + L-glutamate + tRNAGlu -> AMP + diphosphate + Glu-tRNAGlu (the enzyme aminoacylates tRNAGlu and tRNAsGln in Bacillus subtilis and efficiently misacylates Escherichia coli tRNA1Gln in vitro, not tRNA2Gln from Escherichia coli or tRNAGlu from Escherichia coli); ATP + L-glutamate + tRNAGlu -> AMP + diphosphate + Glu-tRNAGlu (the enzyme interacts with the G64-C50 or G64-U50 in the Tpsi stem of its tRNA substrate)
KM: 0.00045 mM for tRNAGln (homologous tRNAGln, in absence of regulatory factor beta); 0.00065 mM for tRNAGln (homologous tRNAGln, in presence of regulatory factor beta); 0.00083 mM for tRNAGlu (homologous tRNAGlu, in absence of regulatory factor beta); 0.0014 mM for tRNAGlu (homologous tRNAGlu, in presence of regulatory factor beta); 0.0015 mM for tRNAGln (tRNAGln)
kcat: 0.04 s-1 for tRNAGln (homologous tRNAGln); 0.05 s-1 for tRNAGlu (homologous tRNAGlu); 0.07 s-1 for tRNAGln (tRNAGln from E. coli)

Pelchat, M.; Lacoste, L.; Yang, F.; Lapointe, J. Overproduction of the Bacillus subtilis glutamyl-tRNA synthetase in its host and its toxicity to Escherichia coli (1998), Can. J. Microbiol., 44, 378-381.
Organisms: Bacillus subtilis
Substrates and products: ATP + L-glutamate + tRNAGln -> AMP + diphosphate + Glu-tRNAGln; ATP + L-glutamate + tRNAGlu -> AMP + diphosphate + Glu-tRNAGlu
Specific activity: 0.16 µmol/min/mg
Cloning: the gene is cloned with its sigmaA promoter and a downstream region including a rho-independent terminator in the shuttle vector pRB394 for Escherichia coli and bacillus subtilis. Transformation of Bacillus subtilis with this recombinant plasmidleads to a 30fold increase of glutamyl-tRNA synthetase specific activity in crude extracts. Transformation of Escherichia coli with this plasmid gives no recombinants. The presence of Bacillus subtilis glutamyl-tRNA synthetase is lethal for Escherichia coli, probably because this enzyme glutamylates tRNA1Gln in vivo as it does in vitro

Nunez, H.; Lefimil, C.; Min, B.; Soll, D.; Orellana, O. In vivo formation of glutamyl-tRNA(Gln) in Escherichia coli by heterologous glutamyl-tRNA synthetases (2004), FEBS Lett., 557, 133-135.
Organisms: Acidithiobacillus ferrooxidans, Helicobacter pylori
Substrates and products: ATP + Glu + tRNAGln -> AMP + diphosphate + L-glutamyl-tRNAGln [Acidithiobacillus ferrooxidans, Helicobacter pylori]
Cloning: expression in Escherichia coli [Acidithiobacillus ferrooxidans, Helicobacter pylori]
Names used: GluRS2 [Acidithiobacillus ferrooxidans, Helicobacter pylori]

Baick, J.W.; Yoon, J.H.; Namgoong, S.; Soll, D.; Kim, S.I.; Eom, S.H.; Hong, K.W. Growth inhibition of Escherichia coli during heterologous expression of Bacillus subtilis glutamyl-tRNA synthetase that catalyzes the formation of mischarged glutamyl-tRNA1 Gln (2004), J. Microbiol., 42, 111-116.
Organisms: Bacillus subtilis
Substrates and products: ATP + Glu + tRNAGln -> AMP + diphosphate + L-glutamyl-tRNAGln
Cloning: Bacillus subtilis GluRS-dependent Glu-tRNAGln formation may cause growth inhibition in the transformed Escherichia coli strain, possibly due to abnormal protein synthesis

Lee, J.; Hendrickson, T.L. Divergent anticodon recognition in contrasting glutamyl-tRNA synthetases (2004), J. Mol. Biol., 344, 1167-1174.
Organisms: Helicobacter pylori, Helicobacter pylori ATCC 700392
Protein: gltX2 (O25360) (GluRS2) [Helicobacter pylori, Helicobacter pylori ATCC 700392]
Substrates and products: ATP + Glu + tRNAGln -> AMP + diphosphate + L-glutamyl-tRNAGln (GluRS2) [Helicobacter pylori, Helicobacter pylori ATCC 700392]
Variants: E334R/G417T/ (mutant of GluRS2 specifically and more robustly aminoacylates tRNAGlu1 instead of tRNAGln) [Helicobacter pylori]; G417T (mutant GluRS2 shows weak activity towards tRNAGlu1) [Helicobacter pylori]
Names used: GluRS2 [Helicobacter pylori]

Salazar, J.C.; Ahel, I.; Orellana, O.; Tumbula-Hansen, D.; Krieger, R.; Daniels, L.; Soll, D. Coevolution of an aminoacyl-tRNA synthetase with its tRNA substrates (2003), Proc. Natl. Acad. Sci. USA, 100, 13863-13868.
Organisms: Acidithiobacillus ferrooxidans, Acidithiobacillus ferrooxidans GluRS1, Acidithiobacillus ferrooxidans GluRS2, Helicobacter pylori, Helicobacter pylori GluRS2, Helicobacter pylori GluRS1
Protein: GluRS1; GluRS2 [Acidithiobacillus ferrooxidans]; GluRS1 [Acidithiobacillus ferrooxidans GluRS1]; GluRS2 [Acidithiobacillus ferrooxidans GluRS2, Helicobacter pylori, Helicobacter pylori GluRS2]
Substrates and products: ATP + Glu + tRNAGln -> AMP + diphosphate + L-glutamyl-tRNAGln (GluRS1 charges tRNAGln(CUG)) [Acidithiobacillus ferrooxidans, Acidithiobacillus ferrooxidans GluRS1, Acidithiobacillus ferrooxidans GluRS2]; ATP + Glu + tRNAGln -> AMP + diphosphate + L-glutamyl-tRNAGln (GluRS2 is specific solely for tRNAGln) [Helicobacter pylori, Helicobacter pylori GluRS1, Helicobacter pylori GluRS2]; ATP + Glu + tRNAGln -> AMP + diphosphate + L-glutamyl-tRNAGln (GluRS2 preferetially charges tRNAGln(UUG)) [Acidithiobacillus ferrooxidans, Acidithiobacillus ferrooxidans GluRS1, Acidithiobacillus ferrooxidans GluRS2]; ATP + Glu + tRNAGlU -> AMP + diphosphate + L-glutamyl-tRNAGlU (GluRS1) [Acidithiobacillus ferrooxidans, Acidithiobacillus ferrooxidans GluRS1, Acidithiobacillus ferrooxidans GluRS2]
Names used: GluRS1 [Acidithiobacillus ferrooxidans]; GluRS2 [Acidithiobacillus ferrooxidans, Helicobacter pylori]

Schulze, J.O.; Masoumi, A.; Nickel, D.; Jahn, M.; Jahn, D.; Schubert, W.D.; Heinz, D.W. Crystal structure of a non-discriminating glutamyl-tRNA synthetase (2006), J. Mol. Biol., 361, 888-897.
Organisms: Thermosynechococcus vestitus
Reaction and mechanism: ATP + L-glutamate + tRNAGlx = AMP + diphosphate + L-glutamyl-tRNAGlx (active site structure and substrate recognition)
Natural substrates and products: ATP + L-glutamate + tRNAGln -> AMP + diphosphate + L-glutamyl-tRNAGln (tRNAGln is initially mischarged with glutamate by a non-discriminating glutamyl-tRNA synthetase); ATP + L-glutamate + tRNAGlu -> AMP + diphosphate + L-glutamyl-tRNAGlu
Substrates and products: ATP + L-glutamate + tRNAGlu -> AMP + diphosphate + L-glutamyl-tRNAGlu (preferred tRNA substrate); the non-discriminating enzyme charges both tRNAGlu and tRNAGln with glutamate, anticodons of tRNAGlu, 34C/UUC36, and tRNAGln, 34C/UUG36, differ only in base 36, residue Gly366 is responsible for allowing both cytosine and the bulkier purine base G36 of tRNAGln to be tolerated, glutamate recognition structure, overview
Cofactors: ATP
Metals and ions: Mg2+
KM: kinetics; 0.00079 mM for tRNAGlu; 0.0037 mM for tRNAGln
kcat: 0.036 s-1 for tRNAGln; 0.1 s-1 for tRNAGlu
Subunits: structure comparison of non-discriminating GluRS versus the discriminating GluRS, EC 6.1.1.17, overview
Crystal structure: GluRS in complex with glutamate, hanging drop vapor diffusion at 20°C, 0.003 ml protein solution containing 3 mg/ml protein in 20 mM HEPES, pH 7.9, 20 mM NaCl, 10 mM DTT, 0.25 mM zinc acetate and 0.25 mM MgCl2, is mixed with 0.003 ml reservoir solution containing 740 mM sodium citrate, 140 mM citric acid, pH 5.8, and 10 mM DTT, 1-2 weeks, cryoprotection using 25% v/v of a 50% w/v trehalose solution, X-ray diffraction structure determination and analysis at 2.45 A resolution
Cloning: expression of C-terminally and N-terminally His6-tagged ND-GluRS in Escherichia coli strain BL21
Purification: recombinant C-terminally and N-terminally His6-tagged ND-GluRS from Escherichia coli strain BL21 by nickel affinity and anion exchange chromatography, and gel filtration to homogeneity
Names used: ND-GluRS; non-discriminating glutamyl-tRNA synthetase

Blaise, M.; Olieric, V.; Sauter, C.; Lorber, B.; Roy, B.; Karmakar, S.; Banerjee, R.; Becker, H.D.; Kern, D. Crystal structure of glutamyl-queuosine tRNAAsp synthetase complexed with L-glutamate: structural elements mediating tRNA-independent activation of glutamate and glutamylation of tRNAAsp anticodon (2008), J. Mol. Biol., 381, 1224-1237.
Organisms: Escherichia coli
Natural substrates and products: ATP + L-glutamate + tRNAAsp -> AMP + diphosphate + L-glutamyl-tRNAAsp (the L-glutamyl-queuosine tRNAAsp synthetase, Glu-Q-RS from Escherichia coli is a paralogue of the catalytic core of glutamyl-tRNA synthetase, GluRS, that catalyzes glutamylation of queuosine in the wobble position of tRNAAsp)
Substrates and products: ATP + L-glutamate + tRNAAsp -> AMP + diphosphate + L-glutamyl-tRNAAsp (the L-glutamyl-queuosine tRNAAsp synthetase, Glu-Q-RS from Escherichia coli is a paralogue of the catalytic core of glutamyl-tRNA synthetase, GluRS, that catalyzes glutamylation of queuosine in the wobble position of tRNAAsp. Activation of Glu to form Glu-AMP, the intermediate of tRNA aminoacylation, in the absence of tRNA. Glu-Q-RS transfers the activated Glu to Q34 located in the anticodon loop of the noncognate tRNAAsp. A C in position 38 is crucial for glutamylation of Q34); Glu-Q-RS binds the noncognate amino acids L-Gln and D-Glu fourfold and sixfold, respectively, weaker than L-Glu. Despite important structural similarities, Glu-Q-RS and GluRS diverge strongly by their functional properties, selection of the cognate amino acid and by the mechanism of its activation, overview. Structural basis of the reaction mechanism, overview
Cofactors: ATP (binding site pocket structure, overview)
Metals and ions: Mg2+
KM: kinetics and binding constants
Subunits: three-dimensional structure of Glu-QRS complexed to Glu, the enzyme lacks the anticodon-binding domain
Stability: presence of 10% glycerol during the purification prevents the precipitation of Glu-Q-RS
Crystal structure: Glu-QRS complexed to Glu, sitting drop vapour diffusion method, mixing of 0.002 ml of protein solution, containing 9.7 mg/ml protein in 20 mM Na-HEPES buffer, pH 7.2, and 50 mM NaCl, with 0.002 ml of reservoir solution containing 0.1 M Mg-acetate and Na-cacodylate buffer, pH 5.5, 0.2 M KCl, 10% polyethylene glycol 8000, and 2 mM L-Glu, a few days, X-ray diffraction structure determination and analysis at 1.5 A resolution
Cloning: expression of Glu-Q-RS in Escherichia coli strain BL21(DE3)
Purification: recombinant Glu-Q-RS from Escherichia coli strain BL21(DE3) by anion exchange and hydroxyapatite chromatography, followed by dialysis, presence of 10% glycerol during the purification prevents the precipitation of Glu-Q-RS
Names used: Glu-Q-RS; glutamyl-queuosine tRNAAsp synthetase

Bullock, T.L.; Rodriguez-Hernandez, A.; Corigliano, E.M.; Perona, J.J. A rationally engineered misacylating aminoacyl-tRNA synthetase (2008), Proc. Natl. Acad. Sci. USA, 105, 7428-7433.
Organisms: Escherichia coli
Protein: glnS (P00962)
Natural substrates and products: ATP + L-glutamate + tRNAGln -> AMP + diphosphate + L-glutamyl-tRNAGln
Substrates and products: ATP + L-glutamate + tRNAGln -> AMP + diphosphate + L-glutamyl-tRNAGln (activity also with Gln-RS, EC 6.1.1.18, mutant C229R); ATP + L-glutamine + tRNAGln -> AMP + diphosphate + glutaminyl-tRNAGln
Cofactors: ATP
Metals and ions: Mg2+
KM: kinetics of the mutant enzyme compared to wild-type GlnRS, EC 6.1.1.18, overview; 0.21 mM for L-glutamine (mutant C229R GlnRS, with tRNAGln); 240 mM for L-glutamate (mutant C229R GlnRS, with tRNAGln)
kcat: 0.00041 s-1 for L-glutamate (mutant C229R GlnRS, with tRNAGln); 0.0025 s-1 for L-glutamine (mutant C229R GlnRS, with tRNAGln)
Variants: the engineered mutant hybrid C229R Gln-RS, EC 6.1.1.18, shows activity with L-glutamine or L-glutamate and tRNAGln like the nondiscriminating enzyme, EC 6.1.1.24. Introduction of 22 amino acid replacements and one deletion, including substitution of the entire primary binding site and two surface loops adjacent to the region disrupted in the mutant C229R, improves the capacity of the mutant enzyme to synthesize misacylated Glu-tRNAGln by 16000fold, overview
pH optimum: 7.5 (assay at)
Temperature optimum: 22 °C (assay at room temperature)
Crystal structure: GlnRS-tRNAGln complex, 6.6 mg/ml protein in 10 mM PIPES, pH 7.5, 10 mM MgCl2, and 1.8-5.4 mM tRNA. The tRNA/analog solution is then mixed with equal volumes of a 6.3 mg/ml solution of GlnRS, containing 5mM PIPES, pH 7.0, and 5 mM 2-mercaptoethanol, X-ray diffraction structure determination and analysis at 2.6 A resolution

Ito, T.; Kiyasu, N.; Matsunaga, R.; Takahashi, S.; Yokoyama, S. Structure of nondiscriminating glutamyl-tRNA synthetase from Thermotoga maritima (2010), Acta Crystallogr. Sect. D, 66, 813-820.
Organisms: Thermotoga maritima
Protein: gltX2 (Q9X2I8) (gltX2 (Q9X2I8): TM1875)
Natural substrates and products: ND-GluRS TM1875 glutamylates both tRNAGlu and tRNAGln
Substrates and products: ATP + Glu + tRNAGln -> AMP + diphosphate + L-glutamyl-tRNAGln (the glutamylation ability of tRNAGln by ND-GluRS is measured in the presence of the bacterial Glu-tRNAGln amidotransferase GatCAB. Glutamylation efficiency is not affected even in the presence of excess GatCAB); TM1875 glutamylates both the tRNAGlu and tRNAGln transcripts
Metals and ions: Mg2+; Mg2+ (required)
Function: physiological function (ND-GluRS produces the intermediate Glu-tRNAGln, which is converted to Gln-tRNAGln by Glu-tRNAGln amidotransferase. GluRS avoids competition with Glu-tRNAGln amidotransferase GatCAB and glutamylates tRNAGln)
Subunits: Thermotoga maritima ND-GluRS contains a characteristic structure in the connective-peptide domain, which is inserted into the catalytic Rossmann-fold domain, structure, overview
pH optimum: 7.5 (assay at)
Temperature optimum: 50 °C (assay at)
Crystal structure: the crystal structure of the Thermotoga maritima ND-GluRS, TM1875, is determined in complex with a Glu-AMP analogue at 2.0 A resolution. ND-GluRS contains a characteristic structure in the connective-peptide domain, which is inserted into the catalytic Rossmann-fold domain; TM1875 in complex with a Glu-AMP analogue, mixing of 0.0018 ml of 15 mg/ml protein in 20 mM Tris-HCl, pH 7.0, containing 5 mM MgCl2, 10 mM 2-mercaptoethanol, 50 mM NaCl, and 1 mM L-glutamylsulfamoyl adenosine, with 0.0018 ml reservoir solution containing 100 mM HEPES-NaOH, pH 7.5, 8% ethylene glycol and 15% PEG 8000, and 0.0004 ml of 30% D-sorbitol, equilibration against 0.5 ml reservoir solution, 20°C, 1 week, X-ray diffraction structure determination and analysis at 2.0 A resolution
Cloning: expressed in Escherichia coli; TM1875, sequence comparisons, expression in Escherichia coli strain Rosetta2(DE3)
Purification: recombinant TM1875 from Escherichia coli strain Rosetta2 (DE3) by anion exchange chromatography and gel filtration; using ion-exchange column chromatography and gel-filtration
Names used: Glutamyl-tRNA synthetase; ND-GluRS; nondiscriminating GluRS; nondiscriminating glutamyl-tRNA synthetase; TM1875; TM1875 (only TM1875 functions as a nondiscriminating GluRS)

Rodriguez-Hernandez, A.; Bhaskaran, H.; Hadd, A.; Perona, J.J. Synthesis of Glu-tRNAGln by engineered and natural aminoacyl-tRNA synthetases (2010), Biochemistry, 49, 6727-6736.
Organisms: Escherichia coli, Methanothermobacter thermautotrophicus
Natural substrates and products: ATP + L-Glu + tRNAGln -> AMP + diphosphate + Glu-tRNAGln [Methanothermobacter thermautotrophicus]
Substrates and products: ATP + L-Glu + tRNAGln -> AMP + diphosphate + Glu-tRNAGln (synthesis of Glu-tRNAGln by engineered, not natural GlnRS, overview) [Escherichia coli]
Cofactors: ATP [Escherichia coli, Methanothermobacter thermautotrophicus]
KM: detailed comparison of kinetic parameters between Methanothermobacter thermautotrophicus GluRSND and Escherichia coli recombinant hybrid GlnRS mutants, which are also capable of Glu-tRNAGln synthesis, overview [Methanothermobacter thermautotrophicus]; detailed comparison of kinetic parameters between recombinant hybrid GlnRS S1/L1/L2 and other recombinant hybrid mutant enzymes, with the naturally occurring Methanothermobacter thermautotrophicus GluRSND, which is also capable of Glu-tRNAGln synthesis, overview. Both kcat and Km for glutamate are recapitulated in the engineered enzyme, but Km for tRNA is 200fold higher [Escherichia coli]; 0.000038 mM for tRNAGln (recombinant hybrid GlnRS S1/L1/L2, pH not specified in the publication, temperature not specified in the publication) [Methanothermobacter thermautotrophicus]; 0.0076 mM for tRNAGln (recombinant hybrid GlnRS S1/L1/L2, pH not specified in the publication, temperature not specified in the publication) [Escherichia coli]; 0.62 mM for ATP (recombinant hybrid GlnRS S1/L1/L2, pH not specified in the publication, temperature not specified in the publication) [Escherichia coli]; 3.1 mM for ATP (recombinant hybrid GlnRS S1/L1/L2, pH not specified in the publication, temperature not specified in the publication) [Methanothermobacter thermautotrophicus]; 5.8 mM for L-Glu (recombinant hybrid GlnRS S1/L1/L2, pH not specified in the publication, temperature not specified in the publication) [Escherichia coli]; 6.2 mM for L-Glu (recombinant hybrid GlnRS S1/L1/L2, pH not specified in the publication, temperature not specified in the publication) [Methanothermobacter thermautotrophicus]
kcat: 0.04 s-1 for tRNAGln (recombinant hybrid GlnRS S1/L1/L2, pH not specified in the publication, temperature not specified in the publication) [Escherichia coli]; 0.09 s-1 for L-Glu (recombinant hybrid GlnRS S1/L1/L2, pH not specified in the publication, temperature not specified in the publication) [Escherichia coli, Methanothermobacter thermautotrophicus]; 0.1 s-1 for ATP (recombinant hybrid GlnRS S1/L1/L2, pH not specified in the publication, temperature not specified in the publication) [Escherichia coli, Methanothermobacter thermautotrophicus]; 0.1 s-1 for tRNAGln (recombinant hybrid GlnRS S1/L1/L2, pH not specified in the publication, temperature not specified in the publication) [Methanothermobacter thermautotrophicus]
kcat/KM: 0.0155 mM-1 s-1 for L-Glu (recombinant hybrid GlnRS S1/L1/L2, pH not specified in the publication, temperature not specified in the publication) [Escherichia coli]; 0.16 mM-1 s-1 for ATP (recombinant hybrid GlnRS S1/L1/L2, pH not specified in the publication, temperature not specified in the publication) [Escherichia coli]; 5.2 mM-1 s-1 for tRNAGln (recombinant hybrid GlnRS S1/L1/L2, pH not specified in the publication, temperature not specified in the publication) [Escherichia coli]
Function: a hybrid enzyme, in which 23 amino acids from the catalytic domain of Escherichia coli glutaminyl-tRNA synthetase, GlnRS, are replaced with the corresponding residues of human glutamyl-tRNA synthetase, GluRS, synthesizes Glu-tRNAGln over 104fold more efficiently than GlnRS. Identification of residues involved in improving complementarity for glutamate and in communicating between amino acid and tRNA binding sites, overview [Escherichia coli]
Variants: L1L2 (site-directed mutagenesis, construction of a hybrid enzyme, kinetic comparison to wild-type enzyme and other hybrid enzyme mutants) [Escherichia coli]; construction of a hybrid enzyme in which 23 amino acids from the catalytic domain of Escherichia coli glutaminyl-tRNA synthetase, GlnRS, are replaced with the corresponding residues of human glutamyl-tRNA synthetase, GluRS. Further introduction of two distal surface loops bridging core secondary structural elements of the Rossmann fold then produces a hybrid enzyme GlnRS S1/L1/L2. The engineered hybrid GlnRS S1/L1/L2 synthesizes Glu-tRNAGln over 104fold more efficiently than GlnRS, overview. The simultaneous optimization of paired amino acid and tRNA binding sites found in a naturally occurring enzyme is not recapitulated in a hybrid that is successfully engineered for amino acid complementarity. Design and characterization of four additional hybrids identify further residues involved in improving complementarity for glutamate and in communicating between amino acid and tRNA binding sites, complementarity for tRNA, mutant enzyme structure, overview. Relationship between tRNA and amino acid binding sites in the hybrid enzymes, overview [Escherichia coli]; T231L (site-directed mutagenesis, construction of a hybrid enzyme, kinetic comparison to wild-type enzyme and other hybrid enzyme mutants) [Escherichia coli]; V218S (site-directed mutagenesis, construction of a hybrid enzyme, kinetic comparison to wild-type enzyme and other hybrid enzyme mutants) [Escherichia coli]; W256Y (site-directed mutagenesis, construction of a hybrid enzyme, kinetic comparison to wild-type enzyme and other hybrid enzyme mutants) [Escherichia coli]; Y240D/D241F (site-directed mutagenesis, construction of a hybrid enzyme, kinetic comparison to wild-type enzyme and other hybrid enzyme mutants) [Escherichia coli]
Cloning: expression of C-terminally His-tagged mutant enzymes containing an N-terminal signal sequence tag directing the protein to the periplasm, without effect on the steady-state kinetic parameters of GlnRS. The mutants are expressed as N-terminal fusions with the leader sequence of the bacterial fd gene III protein in Escherichia coli [Escherichia coli]; expression of GluRSND using a pCYB1 vector in Escherichia coli pLysS Rosetta cells [Methanothermobacter thermautotrophicus]
Purification: recombinant GluRSND from Escherichia coli pLysS Rosetta cells [Methanothermobacter thermautotrophicus]
Names used: GluRSND [Methanothermobacter thermautotrophicus]; GlxRS [Methanothermobacter thermautotrophicus]; nondiscriminating GluRS [Methanothermobacter thermautotrophicus]

Rampias, T.; Sheppard, K.; Soell, D. The archaeal transamidosome for RNA-dependent glutamine biosynthesis (2010), Nucleic Acids Res., 38, 5774-5783.
Organisms: Methanothermobacter thermautotrophicus
Inhibitors (-): GatDE (a heterodimeric amidotransferase. In the presence of GatDE at 1.8 mM, the Glu-tRNAGlu activity of ND-GluRS decreases almost in half)
Ki: for GatDE (apparent KI of GatDE for ND-GluRS in the Glu-tRNAGlu reaction is 31 nM)
Function: evolution (ND-GluRS is a class I aminoacyl-tRNA synthetase); ND-GluRS:GatDE complex formation and structure, detailed overview; physiological function (for synthesis of Gln-tRNAGln, a two-step process is required: the non-discriminating glutamyl-tRNA synthetase, ND-GluRS, forms Glu-tRNAGln, while the heterodimeric amidotransferase GatDE converts this mischarged tRNA to Gln-tRNAGln. A similar complex for Gln-tRNAGln formation in Methanothermobacter thermautotrophicus that allows the mischarged Glu-tRNAGln made by the tRNA synthetase to be channeled to the amidotransferase. The association of archaeal ND-GluRS with GatDE sequesters the tRNA synthetase for Gln-tRNAGln formation, with GatDE reducing the affinity of ND-GluRS for tRNAGlu by at least 13fold. The archaeal complex does not require tRNA for its formation, is not stable through product (Gln-tRNAGln) formation, and has no major effect on the kinetics of tRNAGln glutamylation nor transamidation)
Subunits: ND-GluRS:GatDE complex formation and structure, detailed overview
pH optimum: 7.2-7.5 (assay at)
Temperature optimum: 37 °C (assay at)
Purification: native ND-GluRS by gel filtration
Names used: ND-GluRS; non-discriminating glutamyl-tRNA synthetase

Nureki, O.; ODonoghue, P.; Watanabe, N.; Ohmori, A.; Oshikane, H.; Araiso, Y.; Sheppard, K.; Soell, D.; Ishitani, R. Structure of an archaeal non-discriminating glutamyl-tRNA synthetase: a missing link in the evolution of Gln-tRNAGln formation (2010), Nucleic Acids Res., 38, 7286-7297.
Organisms: Methanothermobacter thermautotrophicus
Natural substrates and products: ATP + L-glutamate + tRNAGlx -> AMP + diphosphate + glutamyl-tRNAGlx; ND-GluRS recognizes both tRNAGlu and tRNAGln without significantly discriminating between them, tRNA discrimination module, overview. The first point of significant distinction between the GlnRS and ND-GluRS tRNA recognition involves residues contacting the G36 nucleobase. A second distiction involves a beta-hairpin module in the CP domain
Function: evolution (evolution in the GlxRS family, overview. Two pathways exist for the formation of Gln-tRNAGln. The evolutionarily older indirect route utilizes a non-discriminating glutamyl-tRNA synthetase, ND-GluRS, that can form both Glu-tRNAGlu and Glu-tRNAGln. The Glu-tRNAGln is then converted to Gln-tRNAGln by an amidotransferase. ND-GluRS is the evolutionary predecessor of both the glutaminyl-tRNA synthetase, GlnRS, and the eukaryotic discriminating GluRS)
Subunits: x * 63237, sequence calculation; structure analysis, and comparison with the structure of the Escherichia coli GlnRS-tRNAGln complex and with GluRS structure, structural determinants responsible for specific tRNAGln recognition, overview
Molecular weight: 63237 Da (x * 63237, sequence calculation)
Crystal structure: full-length ND-GluRS encompassing residues 1-552, including four cysteines and 18 methionine residues, hanging-drop method by mixing 0.001 ml of reservoir buffer containing 50 mM sodium cacodylate, pH 7.0, 50 mM calcium chloride and 8% PEG 6000, with 0.001 ml of protein solution at 20 mg/ml, 20°C, 5 days, X-ray diffraction structure determination and analysis, single-wavelength anomalous dispersion method, using sulfur anomalous dispersion, modelling
Cloning: ND-GluRS, phylogenetic analysis
Names used: ND-GluRS; non-discriminating glutamyl-tRNA synthetase

Liao, C.C.; Lin, C.H.; Chen, S.J.; Wang, C.C. Trans-kingdom rescue of Gln-tRNAGln synthesis in yeast cytoplasm and mitochondria (2012), Nucleic Acids Res., 40, 9171-9181.
Organisms: Saccharomyces cerevisiae
Natural substrates and products: ATP + L-glutamate + tRNAGln -> AMP + diphosphate + glutamyl-tRNAGln
Cofactors: ATP
Localisation: mitochondrion
Names used: ND-GluRS; non-discriminating GluRS

Mailu, B.M.; Li, L.; Arthur, J.; Nelson, T.M.; Ramasamy, G.; Fritz-Wolf, K.; Becker, K.; Gardner, M.J. Plasmodium apicoplast Gln-tRNAGln biosynthesis utilizes a unique GatAB amidotransferase essential for erythrocytic stage parasites (2015), J. Biol. Chem., 290, 29629-29641 .
Organisms: Plasmodium falciparum
Protein: PF3D7_1357200 (Q8IDD3)
Natural substrates and products: ATP + L-glutamate + tRNAGln -> AMP + diphosphate + L-glutamyl-tRNAGln; ATP + L-glutamate + tRNAGlu -> AMP + diphosphate + L-glutamyl-tRNAGlu; the glutamyl residue of Glu-tRNAGln is then transamidated by a glutamyl-tRNAGln amidotransferase (Glu-AdT) in the presence of ATP using Gln as an amide donor, producing GlntRNAGln, coupled reaction assay
Substrates and products: the non-discriminating GluRS (ND-GluRS) can glutamylate both tRNAGlu and tRNAGln
Cofactors: ATP
Metals and ions: Mg2+ (required)
Function: metabolism (the malaria parasite Plasmodium falciparum apicoplast indirect aminoacylation pathway utilizes a non-discriminating glutamyl-tRNA synthetase to synthesize Glu-tRNAGln and a glutaminyl-tRNA amidotransferase to convert Glu-tRNAGln to Gln-tRNAGln); physiological function (Plasmodium apicoplast protein synthesis is essential for parasite survival, aminoacyl-tRNA formation is essential for protein synthesis. The malaria parasite Plasmodium falciparum apicoplast indirect aminoacylation pathway utilizes a non-discriminating glutamyl-tRNA synthetase to synthesize Glu-tRNAGln and a glutaminyl-tRNA amidotransferase to convert Glu-tRNAGln to Gln-tRNAGln. Formation of apicoplast Gln-tRNAGln proceeds via indirect aminoacylation. The nucleus-encoded non-discriminating GluRS is imported into the apicoplast is responsible for the formation of misacylated Glu-tRNAGln and is essential in the erythrocytic stages)
Localisation: apicoplast
Temperature optimum: 37 °C (assay at)
Cloning: gene Pf3D7_1357200, recombinant expression of codon-optimized GluRS in Escherichia coli KRX cells
Application: drug development (the apicoplast indirect aminoacylation pathway is a potential drug target)
Names used: ND-GluRS; non-discriminating GluRS; non-discriminating glutamyl-tRNA synthetase; Pf3D7_1357200